Striated muscle
Organism: Homo sapiens
Source: UniProt tissue, tissue

Members (13):
- CCDC134, CSRP3, ENO1, ENO2, ENO3, GFPT1, ILKAP, LAMA2, OSBPL6, SH3TC2, SIRT4, SPEG, ZNF469